Pectin degradation in Shigella sonnei (strain Ss046)

Class: Glycan metabolism

Sub-pathway: 2-dehydro-3-deoxy-D-gluconate from pectin
Step 4 of 5: 4-deoxy-L-threo-5-hexosulose-uronate ketol-isomerase, gene kduI (SSON_3003), UniProt Q3YY15, EC 5.3.1.17
  5-dehydro-4-deoxy-D-glucuronate = 3-deoxy-D-glycero-2,5-hexodiulosonate [RHEA:23896]
  Cofactors: Zn(2+)
  Evidence for the pathway: by sequence model
